Organism: Staphylococcus aureus (strain MRSA252)

Sub-pathway: 1,4-dihydroxy-2-naphthoate from chorismate
Step 2 of 7: 2-succinyl-5-enolpyruvyl-6-hydroxy-3-cyclohexene-1-carboxylate synthase, gene menD (SAR1017), UniProt Q6GI39, EC 2.2.1.9
  isochorismate + 2-oxoglutarate + H(+) = 5-enolpyruvoyl-6-hydroxy-2-succinyl-cyclohex-3-ene-1-carboxylate + CO2 [RHEA:25593]
  Cofactors: Mg(2+), Mn(2+), thiamine diphosphate
  Function: Catalyzes the thiamine diphosphate-dependent decarboxylation of 2-oxoglutarate and the subsequent addition of the resulting succinic semialdehyde-thiamine pyrophosphate anion to isochorismate to yield 2-succinyl-5-enolpyruvyl-6-hydroxy-3-cyclohexene-1-carboxylate (SEPHCHC).
  Evidence for the pathway: by sequence model
Step 5 of 7: 2-succinylbenzoate--CoA ligase, gene menE (SAR1877), UniProt Q6GFR0, EC 6.2.1.26
  2-succinylbenzoate + ATP + CoA = 2-succinylbenzoyl-CoA + AMP + diphosphate [RHEA:17009]
  Function: Converts 2-succinylbenzoate (OSB) to 2-succinylbenzoyl-CoA (OSB-CoA).
  Evidence for the pathway: by sequence model
Step 6 of 7: 1,4-dihydroxy-2-naphthoyl-CoA synthase, gene menB (SAR1019), UniProt Q6GI37, EC 4.1.3.36
  2-succinylbenzoyl-CoA + H(+) = 1,4-dihydroxy-2-naphthoyl-CoA + H2O [RHEA:26562]
  Cofactors: hydrogencarbonate
  Function: Converts o-succinylbenzoyl-CoA (OSB-CoA) to 1,4-dihydroxy-2-naphthoyl-CoA (DHNA-CoA).
  Evidence for the pathway: by sequence model

Pathway: 1,4-dihydroxy-2-naphthoate biosynthesis (quinol/quinone metabolism) in Staphylococcus aureus (strain MRSA252).
